MNXR166762: ent-kaurene monooxygenase

Reaction: 3 reduced [NADPH--hemoprotein reductase] + ent-kaur-16-ene + 3 O2 = 3 oxidized [NADPH--hemoprotein reductase] + ent-kaur-16-en-19-oate + 4 H2O
Not balanced or not checked.
EC numbers: 1.14.14.86 (ent-kaurene monooxygenase)

The same reaction in each source database:
- Rhea 32323: ent-kaur-16-ene + 3 reduced [NADPH--hemoprotein reductase] + 3 O2 = ent-kaur-16-en-19-oate + 3 oxidized [NADPH--hemoprotein reductase] + 4 H2O + 4 H(+)
